mupirocin C1 (cpd34831) in ModelSEED biochemistry

formula C26H39O9, charge -1, mass 495.589; SMILES C/C(=C\C(=O)OCCCCCCCCC(=O)[O-])C[C@@H]1OCC(CC2OC2[C@@H](C)[C@H](C)O)=C(O)C1=O; InChIKey SMGOYHNDUBAFDK-DHBREQTESA-M

MetaCyc CPD-21463

Formed in:
- (2E)-4-[(2S,4R,5R)-4,5-dihydroxy-5-({3-[(2S,3S)-3-hydroxybutan-2-yl]oxiran-2-yl}methyl)-3-oxooxan-2-yl]-3-methylbut-2-enoate => H2O + mupirocin C1 (rxn41861)
- NADP + mupirocin F1 <=> NADPH + H+ + mupirocin C1 (rxn42119)